Reaction: UDP + N-acetyl-beta-D-glucosaminyl-(1->4)-N-acetyl-alpha-D-glucosaminyl-diphosphodolichol + H(+) = UDP-N-acetyl-alpha-D-glucosamine + N-acetyl-alpha-D-glucosaminyl-diphosphodolichol
Mass and charge balanced.
Compounds:
- UDP (MNXM1102128; chebi:58223), C9H11N2O12P2, charge -3, SMILES O=C1C=CN([C@@H]2O[C@H](COP(=O)([O-])OP(=O)([O-])[O-])[C@@H](O)[C@H]2O)C(=O)N1
- N-acetyl-beta-D-glucosaminyl-(1->4)-N-acetyl-alpha-D-glucosaminyl-diphosphodolichol (MNXM12474; metacycM:NN-DIACETYLCHITOBIOSYLDIPHOSPHODOLICHO), C96H158N2O17P2, charge -2, SMILES CC(=O)N[C@H]1[C@@H](OP(=O)([O-])OP(=O)([O-])OCCC(C)CC/C=C(/C)CC/C=C(/C)CC/C=C(/C)CC/C=C(/C)CC/C=C(/C)CC/C=C(/C)CC/C=C(/C)CC/C=C(/C)CC/C=C(/C)CC/C=C(/C)CC/C=C(/C)CC/C=C(/C)CC/C=C(\C)CC/C=C(\C)CCC=C(C)C)O[C@H](CO)[C@@H](O[C@@H]2O[C@H](CO)[C@@H](O)[C@H](O)[C@H]2NC(C)=O)[C@@H]1O
- H(+) (MNXM1; mnx:PROTON), H, charge 1, SMILES [H+]
- UDP-N-acetyl-alpha-D-glucosamine (MNXM1104529; chebi:57705), C17H25N3O17P2, charge -2, SMILES CC(=O)N[C@H]1[C@@H](OP(=O)([O-])OP(=O)([O-])OC[C@H]2O[C@@H](N3C=CC(=O)NC3=O)[C@H](O)[C@@H]2O)O[C@H](CO)[C@@H](O)[C@@H]1O
- N-acetyl-alpha-D-glucosaminyl-diphosphodolichol (MNXM727423; metacycM:CPD-190), C88H145NO12P2, charge -2, SMILES CC(=O)N[C@H]1[C@@H](OP(=O)([O-])OP(=O)([O-])OCCC(C)CC/C=C(/C)CC/C=C(/C)CC/C=C(/C)CC/C=C(/C)CC/C=C(/C)CC/C=C(/C)CC/C=C(/C)CC/C=C(/C)CC/C=C(/C)CC/C=C(/C)CC/C=C(/C)CC/C=C(/C)CC/C=C(\C)CC/C=C(\C)CCC=C(C)C)O[C@H](CO)[C@@H](O)[C@@H]1O

The same reaction in each source database:
- MetaCyc: N-acetyl-alpha-D-glucosaminyl-diphosphodolichol + UDP-N-acetyl-alpha-D-glucosamine => N-acetyl-beta-D-glucosaminyl-(1->4)-N-acetyl-alpha-D-glucosaminyl-diphosphodolichol + H+ + UDP
- ModelSEED: UDP-N-acetylglucosamine + CPD-190 = UDP + NN-DIACETYLCHITOBIOSYLDIPHOSPHODOLICHO

Names: N,N'-diacetylchitobiosylpyrophosphoryldolichol synthase; 2.4.1.141-RXN.c; N-acetylglucosaminyldiphosphodolichol N-acetylglucosaminyltransferase; UDP-GlcNAc:dolichyl-pyrophosphoryl-GlcNAc GlcNAc transferase; UDP-N-acetyl-D-glucosamine:N-acetyl-D-glucosaminyl-diphosphodolichol N-acetyl-D-glucosaminyltransferase; uridine diphosphoacetylglucosamine-dolichylacetylglucosamine pyrophosphate acetylglucosaminyltransferase; 2.4.1.141-RXN.r
EC numbers: 2.4.1.141 (N-acetylglucosaminyldiphosphodolichol N-acetylglucosaminyltransferase)
Source identifiers: MetaCyc 2.4.1.141-RXN, ModelSEED rxn17519, ModelSEED rxn17520
MetaNetX MNXR115097
